beta-D-Glucuronyl-1,3-D-galactosylproteoglycan (cpd12638) in ModelSEED biochemistry

formula C27H41N2O23R2, charge -1, mass 763.0; SMILES *NC(=O)[C@H](CO[C@@H]1OC[C@@H](O[C@@H]2O[C@H](CO)[C@H](O)[C@H](O[C@@H]3O[C@H](CO)[C@H](O)[C@H](O[C@@H]4O[C@H](C(=O)[O-])[C@@H](O)[C@H](O)[C@H]4O)[C@H]3O)[C@H]2O)[C@H](O)[C@H]1O)NC(*)=O

Synonyms: 3-beta-D-Glucuronosyl-3-beta-D-galactosyl-4-beta-D-galactosyl-O- beta-D-xylosylprotein; 3-beta-D-Glucuronosyl-3-beta-D-galactosyl-4-beta-D-galactosyl-O-beta-D-xylosylprotein

KEGG C04903

Formed in:
- UDPglucuronate + 3-beta-D-Galactosyl-4-beta-D-galactosyl-O-beta-D-xylosylprotein <=> UDP + H+ + beta-D-Glucuronyl-1,3-D-galactosylproteoglycan (rxn06743, EC 2.4.1.135)
Consumed in:
- UDP-N-acetylglucosamine + beta-D-Glucuronyl-1,3-D-galactosylproteoglycan <=> UDP + H+ + alpha-N-Acetyl-D-glucosaminyl-(1->4)-beta-D-glucuronosyl-(1->3)- beta-D-galactosyl-(1->3)-beta-D-galactosyl-(1->4)-beta-D- xylosylproteoglycan (rxn07268, EC 2.4.1.223)